SBML model, repository COVID-19-Causal-Reasoning/CovidPathways: Virus_replication_cycle_stable (part 1 of 2)

Organism: Severe acute respiratory syndrome coronavirus 2


Species
- ACE2:SPIKE complex_complex_EPITHELIAL CELL: symbol csa430; levels 0-1
- Nucleocapsid_complex_SARS-CoV-2: symbol csa352; levels 0-1; fixed; GO:0019013
- Nucleocapsid_complex_SARS-CoV-2: symbol csa357; levels 0-1; GO:0019013
- Nucleocapsid_complex_SARS-CoV-2: symbol csa365; levels 0-1; fixed; GO:0019013
- Nucleocapsid_complex_SARS-CoV-2: symbol csa366; levels 0-1; fixed; GO:0019013
- Nucleocapsid_complex_SARS-CoV-2: symbol csa370; levels 0-1; fixed; GO:0019013
- ACE2:SPIKE complex_complex_EPITHELIAL CELL: symbol csa368; levels 0-1
- Nucleocapsid_complex_EPITHELIAL CELL: symbol csa369; levels 0-1; GO:0019013
- Nucleocapsid_complex_SARS-CoV-2: symbol csa371; levels 0-1; fixed; GO:0019013
- Nucleocapsid_complex_SARS-CoV-2: symbol csa374; levels 0-1; fixed; GO:0019013
- Replication transcription complex:N oligomer_complex: symbol csa398; levels 0-1
- Nucleocapsid_complex_SARS-CoV-2: symbol csa387; levels 0-1; GO:0019013
- Nucleocapsid_complex_SARS-CoV-2: symbol csa389; levels 0-1; GO:0019013
- Nucleocapsid_complex_SARS-CoV-2: symbol csa391; levels 0-1; GO:0019013
- Nucleocapsid_complex_ER-GOLGI INTERMEDIATE COMPLEX: symbol csa397; levels 0-1; GO:0019013
- Replication transcription complex_complex_DOUBLE-MEMBRANE VESICLE: symbol csa410; levels 0-1
- Host translation complex_complex_EPITHELIAL CELL: symbol csa427; levels 0-1; fixed; GO:0070992
- Host translation complex_complex_ROUGH ENDOPLASMIC RETICULUM: symbol csa428; levels 0-1; fixed; GO:0070992
- Host translation complex_complex_EPITHELIAL CELL: symbol csa429; levels 0-1; fixed; GO:0070992
- ACE2:SPIKE complex_complex_SARS-CoV-2: symbol csa431; levels 0-1; fixed
- Nucleocapsid_complex_SARS-CoV-2: symbol csa432; levels 0-1; fixed; GO:0019013
- Double-membrane vesicle_complex: symbol csa438; levels 0-1; GO:0039718
- Endoplasmic reticulum_complex: symbol csa439; levels 0-1; fixed; GO:0005783
- Replication transcription complex_complex_DOUBLE-MEMBRANE VESICLE: symbol csa440; levels 0-1
- ACE2_EPITHELIAL CELL: symbol sa1462; levels 0-1; fixed
- S1: symbol sa1516; levels 0-1; InterPro IPR002551
- CTSB: symbol sa1524; levels 0-1; fixed
- CTSL: symbol sa1525; levels 0-1; fixed
- TMPRSS2: symbol sa1537; levels 0-1; fixed
- ACE2_EPITHELIAL CELL: symbol sa1545; levels 0-1; fixed
- S2_EPITHELIAL CELL: symbol sa1601; levels 0-1; InterPro IPR002552
- (+)ss gRNA_rna_EPITHELIAL CELL: symbol sa1675; levels 0-1; refseq NC_045512
- N_EPITHELIAL CELL: symbol sa1685; levels 0-1; UniProt P0DTC9 N
- M_ROUGH ENDOPLASMIC RETICULUM: symbol sa1686; levels 0-1; UniProt P0DTC5
- E_ROUGH ENDOPLASMIC RETICULUM: symbol sa1687; levels 0-1; UniProt P0DTC4 E
- S_ROUGH ENDOPLASMIC RETICULUM: symbol sa1688; levels 0-1; UniProt P0DTC2 S
- pp1a: symbol sa1789; levels 0-1; UniProt P0DTC1
- pp1ab: symbol sa1790; levels 0-1; UniProt P0DTD1 rep
- M_SARS-CoV-2: symbol sa1857; levels 0-1; UniProt P0DTC5
- E_SARS-CoV-2: symbol sa1858; levels 0-1; UniProt P0DTC4 E
- S_SARS-CoV-2: symbol sa1859; levels 0-1; UniProt P0DTC2 S
- N_EPITHELIAL CELL: symbol sa1667; levels 0-1; UniProt P0DTC9 N
- Orf3a_ROUGH ENDOPLASMIC RETICULUM: symbol sa1873; levels 0-1; UniProt P0DTC3
- Orf6_ROUGH ENDOPLASMIC RETICULUM: symbol sa1874; levels 0-1; UniProt P0DTC6
- Orf7a_ROUGH ENDOPLASMIC RETICULUM: symbol sa1875; levels 0-1; UniProt P0DTC7
- Orf7b_ROUGH ENDOPLASMIC RETICULUM: symbol sa1876; levels 0-1; UniProt P0DTD8
- Orf14_ROUGH ENDOPLASMIC RETICULUM: symbol sa1877; levels 0-1; UniProt P0DTD3
- Orf9b_ROUGH ENDOPLASMIC RETICULUM: symbol sa1878; levels 0-1; UniProt P0DTD2
- Orf8_ROUGH ENDOPLASMIC RETICULUM: symbol sa1879; levels 0-1; UniProt P0DTC8
- N_EPITHELIAL CELL: symbol sa1887; levels 0-1; UniProt P0DTC9 N
- M_ER-GOLGI INTERMEDIATE COMPLEX: symbol sa1891; levels 0-1; UniProt P0DTC5
- E_ER-GOLGI INTERMEDIATE COMPLEX: symbol sa1892; levels 0-1; UniProt P0DTC4 E
- S_ER-GOLGI INTERMEDIATE COMPLEX: symbol sa1893; levels 0-1; UniProt P0DTC2 S
- FURIN: symbol sa1921; levels 0-1; fixed
- N (+)ss sgmRNA_rna: symbol sa1962; levels 0-1; GeneID 43740575
- Orf7a_SARS-CoV-2: symbol sa1986; levels 0-1; UniProt P0DTC7
- Orf7a_SARS-CoV-2: symbol sa1996; levels 0-1; fixed; UniProt P0DTC7
- M_SARS-CoV-2: symbol sa1997; levels 0-1; fixed; UniProt P0DTC5
- E_SARS-CoV-2: symbol sa1998; levels 0-1; fixed; UniProt P0DTC4 E
- S_SARS-CoV-2: symbol sa1999; levels 0-1; fixed; UniProt P0DTC2 S
- Orf7a_SARS-CoV-2: symbol sa2001; levels 0-1; fixed; UniProt P0DTC7
- M_SARS-CoV-2: symbol sa2002; levels 0-1; fixed; UniProt P0DTC5
- E_SARS-CoV-2: symbol sa2003; levels 0-1; fixed; UniProt P0DTC4 E
- S_SARS-CoV-2: symbol sa2004; levels 0-1; fixed; UniProt P0DTC2 S
- Orf7a_SARS-CoV-2: symbol sa2006; levels 0-1; fixed; UniProt P0DTC7
- M_SARS-CoV-2: symbol sa2007; levels 0-1; fixed; UniProt P0DTC5
- E_SARS-CoV-2: symbol sa2008; levels 0-1; fixed; UniProt P0DTC4 E
- S_SARS-CoV-2: symbol sa2009; levels 0-1; fixed; UniProt P0DTC2 S
- Orf7a_SARS-CoV-2: symbol sa2011; levels 0-1; fixed; UniProt P0DTC7
- E_SARS-CoV-2: symbol sa2013; levels 0-1; fixed; UniProt P0DTC4 E
- E_SARS-CoV-2: symbol sa2019; levels 0-1; fixed; UniProt P0DTC4 E
- M_SARS-CoV-2: symbol sa2020; levels 0-1; fixed; UniProt P0DTC5
- Orf7a_SARS-CoV-2: symbol sa2021; levels 0-1; fixed; UniProt P0DTC7
- E_SARS-CoV-2: symbol sa2023; levels 0-1; fixed; UniProt P0DTC4 E
- M_SARS-CoV-2: symbol sa2024; levels 0-1; fixed; UniProt P0DTC5
- Orf7a_SARS-CoV-2: symbol sa2025; levels 0-1; fixed; UniProt P0DTC7
- M_SARS-CoV-2: symbol sa2038; levels 0-1; fixed; UniProt P0DTC5
- E_SARS-CoV-2: symbol sa2039; levels 0-1; fixed; UniProt P0DTC4 E
- S_SARS-CoV-2: symbol sa2040; levels 0-1; fixed; UniProt P0DTC2 S
- Orf7a_SARS-CoV-2: symbol sa2044; levels 0-1; fixed; UniProt P0DTC7
- M_SARS-CoV-2: symbol sa2045; levels 0-1; fixed; UniProt P0DTC5
- E_SARS-CoV-2: symbol sa2046; levels 0-1; fixed; UniProt P0DTC4 E
- Orf7a_SARS-CoV-2: symbol sa2048; levels 0-1; fixed; UniProt P0DTC7
- M_SARS-CoV-2: symbol sa2049; levels 0-1; fixed; UniProt P0DTC5
- E_SARS-CoV-2: symbol sa2050; levels 0-1; fixed; UniProt P0DTC4 E
- Orf7a_SARS-CoV-2: symbol sa2060; levels 0-1; fixed; UniProt P0DTC7
- M_SARS-CoV-2: symbol sa2061; levels 0-1; fixed; UniProt P0DTC5
- E_SARS-CoV-2: symbol sa2062; levels 0-1; fixed; UniProt P0DTC4 E
- S2_EPITHELIAL CELL: symbol sa2063; levels 0-1; InterPro IPR002552
- E_EPITHELIAL CELL: symbol sa2065; levels 0-1; UniProt P0DTC4 E
- M_EPITHELIAL CELL: symbol sa2066; levels 0-1; UniProt P0DTC5
- Orf7a_EPITHELIAL CELL: symbol sa2067; levels 0-1; UniProt P0DTC7
- Orf7a (+)ss sgmRNA_rna: symbol sa2105; levels 0-1
- Orf7b (+)ss sgmRNA_rna: symbol sa2106; levels 0-1
- Orf8 (+)ss sgmRNA_rna: symbol sa2107; levels 0-1
- Orf9b (+)ss sgmRNA_rna: symbol sa2109; levels 0-1
- Orf14 (+)ss sgmRNA_rna: symbol sa2110; levels 0-1
- E (+)ss sgmRNA_rna: symbol sa2111; levels 0-1
- S (+)ss sgmRNA_rna: symbol sa2112; levels 0-1
- M (+)ss sgmRNA_rna: symbol sa2113; levels 0-1
- Orf7a_ENDOSOME: symbol sa2114; levels 0-1; UniProt P0DTC7
- M_ENDOSOME: symbol sa2116; levels 0-1; UniProt P0DTC5
- (+)ss gRNA_rna_EPITHELIAL CELL: symbol sa2153; levels 0-1; refseq NC_045512
- Orf7a_SARS-CoV-2: symbol sa2037; levels 0-1; fixed; UniProt P0DTC7
- M_SARS-CoV-2: symbol sa2171; levels 0-1; fixed; UniProt P0DTC5
- E_ENDOSOME: symbol sa2115; levels 0-1; UniProt P0DTC4 E
- S2_SARS-CoV-2: symbol sa2052; levels 0-1; InterPro IPR002552
- S_SARS-CoV-2: symbol sa2173; levels 0-1; fixed; UniProt P0DTC2 S
- S_SARS-CoV-2: symbol sa2178; levels 0-1; fixed; UniProt P0DTC2 S
- Orf7a_SARS-CoV-2: symbol sa2183; levels 0-1; fixed; UniProt P0DTC7
- E_SARS-CoV-2: symbol sa2184; levels 0-1; fixed; UniProt P0DTC4 E
- M_SARS-CoV-2: symbol sa2185; levels 0-1; fixed; UniProt P0DTC5
- S2_SARS-CoV-2: symbol sa2188; levels 0-1; InterPro IPR002552
- Nsp12: symbol sa2197; levels 0-1
- Nsp13: symbol sa2198; levels 0-1
- Nsp16: symbol sa2199; levels 0-1
- Nsp10_EPITHELIAL CELL: symbol sa2200; levels 0-1
- Nsp9_EPITHELIAL CELL: symbol sa2201; levels 0-1
- Nsp8_EPITHELIAL CELL: symbol sa2202; levels 0-1
- Nsp7_EPITHELIAL CELL: symbol sa2203; levels 0-1
- Nsp6_Endoplasmic reticulum: symbol sa2204; levels 0-1
- Nsp15: symbol sa2205; levels 0-1
- Nsp14: symbol sa2206; levels 0-1
- pp1a Nsp3-11_Endoplasmic reticulum: symbol sa2220; levels 0-1; UniProt P0DTC1
- pp1ab Nsp3-16_Endoplasmic reticulum: symbol sa2221; levels 0-1; UniProt P0DTD1 rep
- pp1a Nsp6-11: symbol sa2224; levels 0-1; UniProt P0DTC1
- Nsp3: symbol sa2222; levels 0-1
- Nsp4: symbol sa2228; levels 0-1
- pp1ab nsp6-16: symbol sa2229; levels 0-1; UniProt P0DTD1 rep
- Host translation_phenotype_EPITHELIAL CELL: symbol sa2237; levels 0-1; GO:0006412
- ACE2_EPITHELIAL CELL: symbol sa2238; levels 0-1
- pp1a Nsp3-11_Endoplasmic reticulum: symbol sa2240; levels 0-1; UniProt P0DTD1 rep
- Nsp5_EPITHELIAL CELL: symbol sa2241; levels 0-1
- Nsp3-4_Endoplasmic reticulum: symbol sa2242; levels 0-1
- Nsp3-4_glycosylated_Endoplasmic reticulum: symbol sa2243; levels 0-1
- pp1ab Nsp3-16_Endoplasmic reticulum: symbol sa2244; levels 0-1; UniProt P0DTD1 rep
- Orf7a_ER-GOLGI INTERMEDIATE COMPLEX: symbol sa2245; levels 0-1; UniProt P0DTC7
- Orf6_ER-GOLGI INTERMEDIATE COMPLEX: symbol sa2246; levels 0-1; UniProt P0DTC6
- Orf3a_ER-GOLGI INTERMEDIATE COMPLEX: symbol sa2247; levels 0-1; UniProt P0DTC3
- Orf8_ER-GOLGI INTERMEDIATE COMPLEX: symbol sa2248; levels 0-1; UniProt P0DTC8
- Orf9b_ER-GOLGI INTERMEDIATE COMPLEX: symbol sa2249; levels 0-1; UniProt P0DTD2
- Orf14_ER-GOLGI INTERMEDIATE COMPLEX: symbol sa2250; levels 0-1; UniProt P0DTD3
- Orf7b_ER-GOLGI INTERMEDIATE COMPLEX: symbol sa2251; levels 0-1; UniProt P0DTD8
- Orf6  (+)ss sgmRNA_rna: symbol sa2108; levels 0-1
- Orf3a (+)ss sgmRNA_rna: symbol sa2104; levels 0-1
- cellular response to exogenous dsRNA_phenotype: symbol sa2291; levels 0-1; GO:0071360
- M (-)ss sgmRNA_rna_DOUBLE-MEMBRANE VESICLE: symbol sa2292; levels 0-1
- E (-)ss sgmRNA_rna_DOUBLE-MEMBRANE VESICLE: symbol sa2294; levels 0-1
- S (-)ss sgmRNA_rna_DOUBLE-MEMBRANE VESICLE: symbol sa2295; levels 0-1
- Orf7a (-)ss sgmRNA_rna_DOUBLE-MEMBRANE VESICLE: symbol sa2296; levels 0-1
- Orf6 (-)ss sgmRNA_rna_DOUBLE-MEMBRANE VESICLE: symbol sa2297; levels 0-1
- Orf3a (-)ss sgmRNA_rna_DOUBLE-MEMBRANE VESICLE: symbol sa2298; levels 0-1
- Orf8 (-)ss sgmRNA_rna_DOUBLE-MEMBRANE VESICLE: symbol sa2299; levels 0-1
- Orf9b (-)ss sgmRNA_rna_DOUBLE-MEMBRANE VESICLE: symbol sa2300; levels 0-1
- Orf14 (-)ss sgmRNA_rna_DOUBLE-MEMBRANE VESICLE: symbol sa2301; levels 0-1
- Orf7b (-)ss sgmRNA_rna_DOUBLE-MEMBRANE VESICLE: symbol sa2302; levels 0-1
- (-)ss gRNA_rna_DOUBLE-MEMBRANE VESICLE: symbol sa2314; levels 0-1; refseq NC_045512
- Orf7b (-)ss sgmRNA_rna_EPITHELIAL CELL: symbol sa2318; levels 0-1
- Orf14 (-)ss sgmRNA_rna_EPITHELIAL CELL: symbol sa2319; levels 0-1
- Orf9b (-)ss sgmRNA_rna_EPITHELIAL CELL: symbol sa2320; levels 0-1
- Orf8 (-)ss sgmRNA_rna_EPITHELIAL CELL: symbol sa2321; levels 0-1
- Orf3a (-)ss sgmRNA_rna_EPITHELIAL CELL: symbol sa2322; levels 0-1
- Orf6 (-)ss sgmRNA_rna_EPITHELIAL CELL: symbol sa2323; levels 0-1
- Orf7a (-)ss sgmRNA_rna_EPITHELIAL CELL: symbol sa2324; levels 0-1
- S (-)ss sgmRNA_rna_EPITHELIAL CELL: symbol sa2325; levels 0-1
- E (-)ss sgmRNA_rna_EPITHELIAL CELL: symbol sa2326; levels 0-1; GeneID 43740570
- M (-)ss sgmRNA_rna_EPITHELIAL CELL: symbol sa2327; levels 0-1; GeneID 43740571
- ds gRNA_rna: symbol sa2342; levels 0-1; refseq NC_045512
- M ds sgmRNA_rna: symbol sa2343; levels 0-1
- E ds sgmRNA_rna: symbol sa2344; levels 0-1
- S ds sgmRNA_rna: symbol sa2345; levels 0-1
- Orf7a ds sgmRNA_rna: symbol sa2346; levels 0-1
- Orf6 ds sgmRNA_rna: symbol sa2347; levels 0-1
- Orf3a ds sgmRNA_rna: symbol sa2348; levels 0-1
- Orf8 ds sgmRNA_rna: symbol sa2349; levels 0-1
- Orf9b ds sgmRNA_rna: symbol sa2350; levels 0-1
- Orf14 ds sgmRNA_rna: symbol sa2351; levels 0-1
- Orf7b ds sgmRNA_rna: symbol sa2352; levels 0-1
- N ds sgmRNA_rna: symbol sa2354; levels 0-1
- N (-)ss sgmRNA_rna: symbol sa2355; levels 0-1
- Nsp1_EPITHELIAL CELL: symbol sa2216; levels 0-1
- Nsp2_EPITHELIAL CELL: symbol sa2217; levels 0-1
- Nsp1_EPITHELIAL CELL: symbol sa2356; levels 0-1
- Nsp2_EPITHELIAL CELL: symbol sa2357; levels 0-1
- Host translation_phenotype_EPITHELIAL CELL: symbol sa2358; levels 0-1; GO:0006412
- Nsp3-4_Endoplasmic reticulum: symbol sa2359; levels 0-1
- Nsp10_EPITHELIAL CELL: symbol sa2360; levels 0-1
- Nsp9_EPITHELIAL CELL: symbol sa2361; levels 0-1
- Nsp8_EPITHELIAL CELL: symbol sa2362; levels 0-1
- Nsp7_EPITHELIAL CELL: symbol sa2363; levels 0-1
- Nsp11: symbol sa2364; levels 0-1
- Nsp3-4_glycosylated_Endoplasmic reticulum: symbol sa2365; levels 0-1
- Nsp5_EPITHELIAL CELL: symbol sa2366; levels 0-1
- Nsp6_Endoplasmic reticulum: symbol sa2367; levels 0-1
- N  (-)ss sgmRNA_rna: symbol sa2353; levels 0-1; GeneID 43740575
- (-)ss gRNA_rna_EPITHELIAL CELL: symbol sa2328; levels 0-1; refseq NC_045512

Logical rules
- ACE2:SPIKE complex_complex_EPITHELIAL CELL (csa430): level 1 if sa1462 = 1 and sa2040 = 1 and sa2178 = 1; otherwise 0
   inputs: ACE2_EPITHELIAL CELL (sa1462) (activates), S_SARS-CoV-2 (sa2040) (activates), S_SARS-CoV-2 (sa2178) (activates)
   PMID 32142651, PMID 32094589
- Nucleocapsid_complex_SARS-CoV-2 (csa357): level 1 if csa430 = 1; otherwise 0
   inputs: ACE2:SPIKE complex_complex_EPITHELIAL CELL (csa430) (activates)
   PMID 32142651, PMID 32094589
- ACE2:SPIKE complex_complex_EPITHELIAL CELL (csa368): level 1 if sa2009 = 1 and sa1545 = 1 and sa2173 = 1; otherwise 0
   inputs: S_SARS-CoV-2 (sa2009) (activates), ACE2_EPITHELIAL CELL (sa1545) (activates), S_SARS-CoV-2 (sa2173) (activates)
   PMID 32142651, PMID 32094589, PMID 32155444
- Nucleocapsid_complex_EPITHELIAL CELL: level 1 if csa374 = 1 and sa2023 = 1 and sa2024 = 1 and sa2025 = 1 and sa1601 = 1 or csa365 = 1 and sa2062 = 1 and sa2060 = 1 and sa2061 = 1 and sa2052 = 1; otherwise 0
   inputs: Nucleocapsid_complex_SARS-CoV-2 (csa374) (activates), E_SARS-CoV-2 (sa2023) (activates), M_SARS-CoV-2 (sa2024) (activates), Orf7a_SARS-CoV-2 (sa2025) (activates), S2_EPITHELIAL CELL (sa1601) (activates), Nucleocapsid_complex_SARS-CoV-2 (csa365) (activates), E_SARS-CoV-2 (sa2062) (activates), Orf7a_SARS-CoV-2 (sa2060) (activates), M_SARS-CoV-2 (sa2061) (activates), S2_SARS-CoV-2 (sa2052) (activates)
   PMID 32142651, PMID 32094589, PMID 32047258, PMID 32142651, PMID 32047258
- Replication transcription complex:N oligomer_complex: level 1 if sa1887 = 1 or csa410 = 1; otherwise 0
   inputs: N_EPITHELIAL CELL (sa1887) (activates), Replication transcription complex_complex_DOUBLE-MEMBRANE VESICLE (csa410) (activates)
   PMID 28720894
- Nucleocapsid_complex_SARS-CoV-2 (csa387): level 1 if csa389 = 1; otherwise 0
   inputs: Nucleocapsid_complex_SARS-CoV-2 (csa389) (activates)
   PMID 31226023
- Nucleocapsid_complex_SARS-CoV-2 (csa389): level 1 if csa391 = 1; otherwise 0
   inputs: Nucleocapsid_complex_SARS-CoV-2 (csa391) (activates)
   PMID 31226023
- Nucleocapsid_complex_SARS-CoV-2 (csa391): level 1 if csa397 = 1; otherwise 0
   inputs: Nucleocapsid_complex_ER-GOLGI INTERMEDIATE COMPLEX (activates)
   PMID 31226023
- Nucleocapsid_complex_ER-GOLGI INTERMEDIATE COMPLEX: level 1 if csa398 = 1 and sa2153 = 1; otherwise 0
   inputs: Replication transcription complex:N oligomer_complex (activates), (+)ss gRNA_rna_EPITHELIAL CELL (sa2153) (activates)
   PMID 28720894
- Replication transcription complex_complex_DOUBLE-MEMBRANE VESICLE (csa410): level 1 if sa2200 = 1 and sa2199 = 1 and sa2205 = 1 and sa2206 = 1 and sa2198 = 1 and sa2197 = 1 and sa2201 = 1 and sa2202 = 1 and sa2203 = 1 and sa2204 = 1 and sa2222 = 1 and sa2228 = 1 and sa2367 = 1 and sa2363 = 1 and sa2362 = 1 and sa2361 = 1 and sa2360 = 1 and sa2217 = 1 and sa2357 = 1 or csa440 = 1; otherwise 0
   inputs: Nsp10_EPITHELIAL CELL (sa2200) (activates), Nsp16 (activates), Nsp15 (activates), Nsp14 (activates), Nsp13 (activates), Nsp12 (activates), Nsp9_EPITHELIAL CELL (sa2201) (activates), Nsp8_EPITHELIAL CELL (sa2202) (activates), Nsp7_EPITHELIAL CELL (sa2203) (activates), Nsp6_Endoplasmic reticulum (sa2204) (activates), Nsp3 (activates), Nsp4 (activates), Nsp6_Endoplasmic reticulum (sa2367) (activates), Nsp7_EPITHELIAL CELL (sa2363) (activates), Nsp8_EPITHELIAL CELL (sa2362) (activates), Nsp9_EPITHELIAL CELL (sa2361) (activates), Nsp10_EPITHELIAL CELL (sa2360) (activates), Nsp2_EPITHELIAL CELL (sa2217) (activates), Nsp2_EPITHELIAL CELL (sa2357) (activates), Replication transcription complex_complex_DOUBLE-MEMBRANE VESICLE (csa440) (activates)
   PMID 11907209, PMID 30632963
- Double-membrane vesicle_complex: level 1 if (sa2228 = 1 or sa2222 = 1 or sa2367 = 1 or sa2204 = 1) and csa439 = 1; otherwise 0
   inputs: Endoplasmic reticulum_complex (activates), Nsp4 (activates), Nsp3 (activates), Nsp6_Endoplasmic reticulum (sa2367) (activates), Nsp6_Endoplasmic reticulum (sa2204) (activates)
   PMID 23943763
- Replication transcription complex_complex_DOUBLE-MEMBRANE VESICLE (csa440): level 1 if csa398 = 1 and sa2153 = 1; otherwise 0
   inputs: Replication transcription complex:N oligomer_complex (activates), (+)ss gRNA_rna_EPITHELIAL CELL (sa2153) (activates)
   PMID 28720894
- S1: level 1 if (sa1524 = 1 or sa1525 = 1) and csa431 = 1; otherwise 0
   inputs: ACE2:SPIKE complex_complex_SARS-CoV-2 (activates), CTSB (activates), CTSL (activates)
   PMID 32142651
- S2_EPITHELIAL CELL (sa1601): level 1 if sa2063 = 1; otherwise 0
   inputs: S2_EPITHELIAL CELL (sa2063) (activates)
   PMID 32047258
- (+)ss gRNA_rna_EPITHELIAL CELL (sa1675): level 1 if csa369 = 1; otherwise 0
   inputs: Nucleocapsid_complex_EPITHELIAL CELL (activates)
   PMID 31226023
   SARS-CoV-2 (+)gRNA: NC_045512.2 N: P0DTC9
- N_EPITHELIAL CELL (sa1685): level 1 if sa1962 = 1 and csa429 = 1; otherwise 0
   inputs: N (+)ss sgmRNA_rna (activates), Host translation complex_complex_EPITHELIAL CELL (csa429) (activates)
- M_ROUGH ENDOPLASMIC RETICULUM: level 1 if sa2113 = 1 and csa428 = 1; otherwise 0
   inputs: M (+)ss sgmRNA_rna (activates), Host translation complex_complex_ROUGH ENDOPLASMIC RETICULUM (activates)
   PMID 31226023, PMID 27712623
- E_ROUGH ENDOPLASMIC RETICULUM: level 1 if sa2111 = 1 and csa428 = 1; otherwise 0
   inputs: E (+)ss sgmRNA_rna (activates), Host translation complex_complex_ROUGH ENDOPLASMIC RETICULUM (activates)
   PMID 31226023, PMID 27712623
- S_ROUGH ENDOPLASMIC RETICULUM: level 1 if sa2112 = 1 and csa428 = 1; otherwise 0
   inputs: S (+)ss sgmRNA_rna (activates), Host translation complex_complex_ROUGH ENDOPLASMIC RETICULUM (activates)
   PMID 31226023, PMID 27712623
- pp1a: level 1 if sa1675 = 1 and csa427 = 1; otherwise 0
   inputs: (+)ss gRNA_rna_EPITHELIAL CELL (sa1675) (activates), Host translation complex_complex_EPITHELIAL CELL (csa427) (activates)
   PMID 31226023, PMID 27712623
- pp1ab: level 1 if sa1675 = 1 and csa427 = 1; otherwise 0
   inputs: (+)ss gRNA_rna_EPITHELIAL CELL (sa1675) (activates), Host translation complex_complex_EPITHELIAL CELL (csa427) (activates)
   PMID 31226023, PMID 27712623
- M_SARS-CoV-2 (sa1857): level 1 if sa1891 = 1; otherwise 0
   inputs: M_ER-GOLGI INTERMEDIATE COMPLEX (activates)
   PMID 31226023
- E_SARS-CoV-2 (sa1858): level 1 if sa1892 = 1; otherwise 0
   inputs: E_ER-GOLGI INTERMEDIATE COMPLEX (activates)
   PMID 31226023
- S_SARS-CoV-2 (sa1859): level 1 if sa1893 = 1; otherwise 0
   inputs: S_ER-GOLGI INTERMEDIATE COMPLEX (activates)
   PMID 31226023
- N_EPITHELIAL CELL (sa1667): level 1 if csa369 = 1; otherwise 0
   inputs: Nucleocapsid_complex_EPITHELIAL CELL (activates)
   PMID 31226023
   SARS-CoV-2 (+)gRNA: NC_045512.2 N: P0DTC9
- Orf3a_ROUGH ENDOPLASMIC RETICULUM: level 1 if sa2104 = 1 and csa428 = 1; otherwise 0
   inputs: Orf3a (+)ss sgmRNA_rna (activates), Host translation complex_complex_ROUGH ENDOPLASMIC RETICULUM (activates)
   PMID 31226023, PMID 27712623
- Orf6_ROUGH ENDOPLASMIC RETICULUM: level 1 if sa2108 = 1 and csa428 = 1; otherwise 0
   inputs: Orf6  (+)ss sgmRNA_rna (activates), Host translation complex_complex_ROUGH ENDOPLASMIC RETICULUM (activates)
   PMID 31226023, PMID 27712623